# Coatomer subunit gamma-2 (gene COPG2, UniProt Q9UBF2, HMDBP08334, locus 7q32); also called Gamma-2-COP, Gamma-2-coat protein

Organism: Homo sapiens
Location: Cytoplasm; Golgi apparatus membrane; Peripheral membrane protein; Peripheral membrane protein; Cytoplasmic vesicle; Cytoplasmic side; Cytoplasmic side; COPI-coated vesicle membrane
General function: Involved in binding
Specific function: The coatomer is a cytosolic protein complex that binds to dilysine motifs and reversibly associates with Golgi non- clathrin-coated vesicles, which further mediate biosynthetic protein transport from the ER, via the Golgi up to the trans Golgi network. Coatomer complex is required for budding from Golgi membranes, and is essential for the retrograde Golgi-to-ER transport of dilysine-tagged proteins. In mammals, the coatomer can only be recruited by membranes associated to ADP-ribosylation factors (ARFs), which are small GTP-binding proteins; the complex also influences the Golgi structural integrity, as well as the processing, activity, and endocytic recycling of LDL receptors
Domains: Adaptin_N (PF01602), Gamma-COP (PF08752)

## Associated metabolites
Guanosine triphosphate

## Gene Ontology
Component: vesicle; golgi-associated vesicle; copi vesicle coat; vesicle coat; membrane coat; cytoplasmic membrane-bounded vesicle; cytoplasmic vesicle; organelle; protein complex; macromolecular complex
Function: binding; structural molecule activity; protein binding
Process: transport; protein transport; intracellular protein transport; establishment of localization; vesicle-mediated transport

## References
PMID 14702039, PMID 15489334, PMID 12690205, PMID 12853948, PMID 10556286, PMID 11056392